JUN (Jun proto-oncogene, AP-1 transcription factor subunit) (part 2 of 4)
Homo sapiens, CollecTRI2

Regulator class: DNA-binding transcription factor
Content: signed links from curated resources and from text mining of abstracts (ExTRI2); counts in brackets are statements of an increase or a decrease

Activated targets, continued:
- SP1: GEREDB; PMID 11956220
- GCLM: ExTRI2, TFactS (5 up, 0 down); PMID 9841862, 24998495, 9359839, 19666106
- APEX1: ExTRI2 (3 up, 0 down); PMID 17938202, 10441516, 36382785
- NT5E: ExTRI2, NTNU Curated (3 up, 0 down); PMID 21508335, 35598361, 28652246
- CYP2J2: ExTRI2, HTRI, TRRUST, GEREDB, DoRothEA_A (13 up, 1 down); PMID 12737630, 16008525, 20194533, 27286171, 28030819, 23865864
- HSPA8: ExTRI2; PMID 37983263
- TBC1D9: ExTRI2; PMID 23678002
- IFNG (interferon gamma): ExTRI2, HTRI, TRRUST, TFactS, CytReg, NTNU Curated, DoRothEA_A (48 up, 3 down); PMID 18641343, 12626576, 20006311, 20304822, 12836278, 7759501, 11943142, 9558063 and 27 more
- SPRR1B: ExTRI2, TRRUST, NTNU Curated, DoRothEA_A (11 up, 0 down); PMID 11792626, 12682075, 10918063, 12091247, 11313996
- GZMB: ExTRI2, TFactS, NTNU Curated (7 up, 1 down); PMID 9857074, 12700414, 2233710, 8219227, 7624346, 26309093
- MAT2A (methionine adenosyltransferase 2A): ExTRI2, TRRUST, DoRothEA_A (8 up, 0 down); PMID 14530285, 21406062, 26418898, 23588207
- MC2R: ExTRI2 (3 up, 0 down); PMID 11248700, 10811295, 11248736
- USP21: ExTRI2; PMID 37434557
- DRG1: ExTRI2; PMID 15855174
- CRYAB: ExTRI2 (2 up, 0 down); PMID 26066304, 8743950
- MIR34A: ExTRI2; PMID 28903050, 20299489
- CREM: ExTRI2, TRRUST, DoRothEA_A (2 up, 0 down); PMID 21757709, 12358739
- ARTN: ExTRI2; PMID 22753894, 25588149, 30995417
- PSEN2: NTNU Curated (5 up, 0 down); PMID 12021387, 12403846
- TFF1: ExTRI2, TRRUST, NTNU Curated, DoRothEA_A (5 up, 1 down); PMID 12021387, 16452188, 16651411, 17317669
- PTHLH: ExTRI2, GEREDB, NTNU Curated (5 up, 0 down); PMID 8427983, 20015959, 7812198
- THRIL: ExTRI2 (3 up, 0 down); PMID 37543013
- TFPI2: ExTRI2, TFactS, DoRothEA_A (4 up, 0 down); PMID 24398474, 21515313
- GCLC: ExTRI2, HTRI, TRRUST, GOA, GEREDB, NTNU Curated, DoRothEA_A (21 up, 2 down); PMID 11912197, 11233143, 16054171, 10350652, 9610371, 10751553, 9613591, 10218647 and 22 more
- TNFRSF1A: ExTRI2; PMID 29959727
- TIMD4: ExTRI2; PMID 37436891
- TLR10: ExTRI2, NTNU Curated; PMID 21152300
- CD40: ExTRI2 (2 up, 0 down); PMID 18511434
- MIR221: ExTRI2 (6 up, 1 down); PMID 29290979, 21245048, 25817558, 21706050, 24295494, 26501139
- RAF1 (Raf-1 proto-oncogene, serine/threonine kinase): ExTRI2; PMID 26734995, 7916595
- NRIP1: ExTRI2; PMID 34707101
- MIR4476: ExTRI2; PMID 32327666
- SMO: ExTRI2; PMID 32784501, 33408774
- CD164: ExTRI2; PMID 21999799
- DEFB4B: ExTRI2; PMID 15494486
- CYP19A1: ExTRI2, TRRUST, SIGNOR, GEREDB, DoRothEA_A (12 up, 7 down); PMID 16810058, 19022561, 15688015, 21393445, 24928526, 26899323, 26394174, 18848966 and 7 more
- IL32: ExTRI2, CytReg (6 up, 0 down); PMID 18239058, 22413812, 19248119
- MMP10: ExTRI2 (9 up, 0 down); PMID 22142512, 19762781, 33809289, 18162290, 22116802, 25808184, 23933908, 22926518 and 1 more
- CDH11: ExTRI2 (3 up, 0 down); PMID 25794160
- MCL1: ExTRI2, NTNU Curated; PMID 20472895, 20626868
- MUC5B: ExTRI2; PMID 34098956
- PLA2G4A: ExTRI2, DoRothEA_A (20 up, 0 down); PMID 18025046, 11559711, 17215518, 24069158, 21268080, 23549331, 19280714, 30832310 and 3 more
- BMP4: ExTRI2, GEREDB (3 up, 0 down); PMID 11044605, 21898398
- HBG1: ExTRI2 (3 up, 0 down); PMID 19861239, 24223142, 9414299
- TLR4: ExTRI2 (15 up, 2 down); PMID 15537384, 30419930, 38169549, 16424218, 17495427, 23027874, 12165534, 22042868 and 2 more
- IL1B: ExTRI2, TRRUST, CytReg, NTNU Curated, DoRothEA_A (68 up, 3 down); PMID 11306276, 17283046, 18566416, 10226077, 8256116, 8386622, 9058643, 29276516 and 58 more
- SACK1A: ExTRI2 (2 up, 0 down); PMID 31901550, 31527715
- AGTR1 (angiotensin II receptor type 1): ExTRI2 (8 up, 0 down); PMID 30529618, 19717736, 27208880, 10579051, 9207128
- PML: ExTRI2; PMID 31506431
- MGMT: ExTRI2, TRRUST, NTNU Curated (8 up, 0 down); PMID 9731508, 10942771, 22675172
- FOXK1: ExTRI2; PMID 27882939
- MYC: ExTRI2, TRRUST, NTNU Curated, DoRothEA_A (30 up, 6 down); PMID 2498162, 14523011, 21607323, 21835891, 8276360, 29029460, 37599787, 34714590 and 23 more
- F3: ExTRI2, TRRUST, TFactS, NTNU Curated, DoRothEA_A (38 up, 1 down); PMID 11057875, 20671239, 14603525, 15636197, 15201277, 8647847, 9081693, 9585253 and 33 more
- MIR203B (microRNA 203b): ExTRI2 (2 up, 0 down); PMID 22842794, 23175673
- CSF3: ExTRI2; PMID 32461334
- PTGER2: ExTRI2 (2 up, 0 down); PMID 12743126
- UTRN: ExTRI2; PMID 11875058
- POFUT1: ExTRI2 (3 up, 0 down); PMID 31260062
- RAC2: ExTRI2, NTNU Curated (2 up, 0 down); PMID 19376210, 22369197
- AANAT: ExTRI2, GEREDB; PMID 16687308, 16887909
- TPSAB1: ExTRI2, TFactS, GEREDB (5 up, 2 down); PMID 16730810, 15464728, 11157480, 11741327
- C5: NTNU Curated; PMID 18187666
- CXCL12: ExTRI2, CytReg (5 up, 1 down); PMID 21465475, 19745163, 23042611, 17393416, 24015267
- SH3BP5 (SH3 domain binding protein 5): ExTRI2; PMID 28315715
- TUBB4A: ExTRI2; PMID 25649943
- PDGFRA: ExTRI2; PMID 20124286
- CREB3L3: ExTRI2; PMID 21693703
- UCP2: ExTRI2; PMID 33162463, 10333481
- NEFL: ExTRI2, TRRUST (2 up, 0 down); PMID 8180132
- CEBPD (CCAAT enhancer binding protein delta): ExTRI2, TFactS, GEREDB (8 up, 0 down); PMID 20506344, 17965828, 17273900, 22514649
- A2M: ExTRI2 (6 up, 0 down); PMID 11319221, 10490649, 7568080
- MT2A: ExTRI2, TFactS (3 up, 0 down); PMID 7640344
- TGFB2: ExTRI2 (3 up, 0 down); PMID 26946493, 30310263, 30877256
- CCL7: ExTRI2, CytReg; PMID 19299558, 34454163
- FCGR2B: ExTRI2 (3 up, 0 down); PMID 17130130, 15895258, 23109709
- CASP14: ExTRI2, NTNU Curated (2 up, 0 down); PMID 18424262
- SUCLG1: ExTRI2; PMID 12624107
- P2RY2: ExTRI2; PMID 26631725
- DKK1: ExTRI2, GEREDB (6 up, 0 down); PMID 11867524, 36620343, 34803487, 18716201
- GRIA2: ExTRI2; PMID 12706249, 21463687
- KIF2A (kinesin family member 2A): ExTRI2 (3 up, 0 down); PMID 36447525
- TRH: ExTRI2 (6 up, 0 down); PMID 9809642, 10547001, 18427988, 21266205
- HRC: ExTRI2; PMID 25762622
- VCAM1: ExTRI2, TRRUST, GEREDB, NTNU Curated, DoRothEA_A (54 up, 4 down); PMID 16271621, 9468519, 10884367, 12479867, 26858641, 19426800, 37228610, 20197690 and 32 more
- IFNA1: ExTRI2; PMID 15331713, 11846979
- ATF3: ExTRI2, TRRUST, GEREDB, DoRothEA_A (14 up, 0 down); PMID 8576171, 14667575, 26747248, 27956552, 29413899, 23269699, 26709509, 10979959 and 4 more
- ERBB4: ExTRI2; PMID 16912174, 34799560
- HMGCR: ExTRI2; PMID 19095962, 31766415
- IRF8: ExTRI2; PMID 26054719
- PLP1: ExTRI2 (2 up, 0 down); PMID 15341533
- MMP28: ExTRI2 (3 up, 0 down); PMID 17477857, 19828633, 10903220, 12794161
- CDK1: ExTRI2; PMID 26745678, 15039780, 20852630
- PDGFA: ExTRI2 (4 up, 0 down); PMID 31809267, 32399050
- NPRL3: ExTRI2 (2 up, 0 down); PMID 8455611, 9843947, 7721747, 10688646
- AQP2 (aquaporin 2): ExTRI2 (3 up, 0 down); PMID 28736155, 9140044
- TNFRSF14: ExTRI2 (3 up, 0 down); PMID 21642840, 21653830
- SH3RF1: ExTRI2; PMID 12514131
- ANXA6: ExTRI2; PMID 8289787
- HAND2: ExTRI2; PMID 24853951
- MMP14: ExTRI2 (3 up, 1 down); PMID 19566825, 27498853, 18455449, 31401412
- CX3CR1: ExTRI2 (3 up, 0 down); PMID 23086480
- SHH: ExTRI2; PMID 22641094
- CD86 (CD86 molecule): ExTRI2; PMID 34699595
- MYLK: ExTRI2; PMID 16835238
- POMC: ExTRI2, TFactS (10 up, 2 down); PMID 16921546, 17341551, 11325519, 11124586, 9383007, 9434205, 8592520, 8793851 and 2 more
- NGF: ExTRI2, TRRUST, DoRothEA_A (21 up, 1 down); PMID 2111020, 9558335, 10704488, 10204691, 9221899, 8473901, 19912794, 9724805 and 18 more
- VEGFD: ExTRI2, TRRUST, NTNU Curated, DoRothEA_A (4 up, 0 down); PMID 19136250, 23157741, 24115038, 26992854, 11778649, 12724228, 9479493
- CLINT1: ExTRI2; PMID 12538641, 15371541
- TNFRSF10B: ExTRI2, NTNU Curated (10 up, 0 down); PMID 22065586, 27569287, 19010914, 22354145, 18341587, 23686163, 30783513
- JAG1: ExTRI2; PMID 26276215
- DEFB4A (defensin beta 4A): ExTRI2, NTNU Curated (24 up, 0 down); PMID 16417227, 19523197, 27117051, 17283097, 15385474, 22450687, 17531223, 20154223 and 9 more
- MZF1: ExTRI2; PMID 34773072
- LAMB1: ExTRI2, NTNU Curated (4 up, 0 down); PMID 8645318, 33435161
- MNDA: ExTRI2 (7 up, 0 down); PMID 18374989, 12461788, 12894219, 19890043
- MSR1: ExTRI2, TRRUST, NTNU Curated (8 up, 0 down); PMID 8114743, 9743233, 18922854, 9632769, 31666457, 20615914, 10837497
- ABCB1: ExTRI2, TRRUST, SIGNOR, GEREDB, NTNU Curated, DoRothEA_A (30 up, 30 down); PMID 10369069, 12907627, 17283040, 18213731, 17452336, 36247888, 26867563, 25217162 and 35 more
- BAX: ExTRI2 (11 up, 1 down); PMID 23902710, 18373696, 22306083, 29352110, 28886730, 21642840, 9314540, 19723051 and 4 more
- RARB: ExTRI2, TRRUST, DoRothEA_A (2 up, 0 down); PMID 9377582, 2161334, 25628919
- HBEGF: ExTRI2, TFactS, GEREDB (12 up, 0 down); PMID 15761212, 12791271, 10444406, 11530010, 22641673, 17001310, 11053978, 11745411 and 3 more
- GSTM3: ExTRI2; PMID 30054830
- HEPHL1: ExTRI2 (5 up, 0 down); PMID 17626078, 31341047, 11971895, 2154606, 9049321, 21525011
- SERPINB5 (serpin family B member 5): ExTRI2, TFactS, NTNU Curated (7 up, 0 down); PMID 9040939, 2124518, 19906413, 17458898, 21187389
- ERCC2: ExTRI2; PMID 22266871, 24731924
- BSG: ExTRI2 (2 up, 0 down); PMID 20693392, 29719608
- BGLAP: ExTRI2, NTNU Curated (17 up, 1 down); PMID 9257196, 15831452, 17308994, 2124710, 29413898, 14682477, 30948508, 8076631 and 18 more
- DPYD: ExTRI2 (2 up, 0 down); PMID 15705907
- BATF2: ExTRI2; PMID 31549215
- TMSB4Y: ExTRI2; PMID 16423999
- RSAD2: ExTRI2; PMID 18768981
- ECE1: ExTRI2 (3 up, 0 down); PMID 25336523, 28025386, 16831983, 28857396
- SERPINB2: ExTRI2, NTNU Curated (12 up, 0 down); PMID 9037208, 22334683, 12105855, 9654092, 23472114
- DNMT3A: ExTRI2; PMID 33611829
- B3GNT8: ExTRI2 (5 up, 0 down); PMID 27459970, 28927138, 29719608
- LASP1: ExTRI2 (3 up, 0 down); PMID 29600594
- LGR5: ExTRI2; PMID 21196933, 19521338
- SOCS1: ExTRI2 (2 up, 0 down); PMID 31826939
- FDX1: ExTRI2 (3 up, 0 down); PMID 28274746
- MXD1: ExTRI2; PMID 33647641
- SLC6A12: ExTRI2; PMID 18056707
- MIR744: ExTRI2 (3 up, 0 down); PMID 27533465
- SGMS1 (sphingomyelin synthase 1): ExTRI2; PMID 7809069
- METTL3: ExTRI2 (2 up, 0 down); PMID 36764493, 35502544
- YWHAG: ExTRI2 (2 up, 0 down); PMID 19393026
- BEX2: ExTRI2, TRRUST (4 up, 0 down); PMID 21384344, 20482821
- NRP2: ExTRI2; PMID 22777769
- FOSB: ExTRI2 (8 up, 1 down); PMID 26511382, 21820506, 32144684, 12499446, 21543584, 32477007, 33809485, 15314185 and 7 more
- NAT1: ExTRI2, HTRI, DoRothEA_A; PMID 12946272
- GDNF: ExTRI2 (2 up, 0 down); PMID 22753894, 25588149, 19255142, 15193999
- IL31: CytReg; PMID 25595785
- ERVFRD-1: ExTRI2 (3 up, 0 down); PMID 25781974
- CCR2: ExTRI2; PMID 27956622
- PAK3: ExTRI2, NTNU Curated (4 up, 0 down); PMID 23818969, 17182846
- NOTCH4: ExTRI2, NTNU Curated (8 up, 0 down); PMID 17220278, 21679465, 23917222, 37478314, 15684396
- IL5RA: ExTRI2, TRRUST, TFactS, DoRothEA_A (4 up, 0 down); PMID 9742933, 8585949
- CFH: ExTRI2 (3 up, 0 down); PMID 30642982
- NPPB: ExTRI2, GEREDB (6 up, 1 down); PMID 11799083, 16251994, 32324169, 20170659, 11810204, 21354263, 24039778
- IL1RN (interleukin 1 receptor antagonist): ExTRI2, CytReg (4 up, 0 down); PMID 11933077, 1387669
- BCL3: ExTRI2 (2 up, 0 down); PMID 10779330, 23669365, 20978819, 19806201
- IL13RA2: ExTRI2, GEREDB (6 up, 0 down); PMID 17287216, 12816724, 20448330, 21477288
- IGFBP6: ExTRI2 (2 up, 0 down); PMID 18957410
- LTA: ExTRI2; PMID 24517140, 12499446
- THBS4: ExTRI2; PMID 35768842
- SOX10: ExTRI2; PMID 30377664, 30322923
- COL10A1 (collagen type X alpha 1 chain): ExTRI2; PMID 12210735, 27471255
- TBK1: ExTRI2; PMID 34660604
- TPI1: ExTRI2, GEREDB (2 up, 0 down); PMID 15001397
- AXL: ExTRI2 (8 up, 1 down); PMID 22141136, 20977427, 30860495, 35740998, 37809421, 31162839, 27385093
- SHC3: ExTRI2; PMID 29330146
- ALDOA: TFactS
- SLC9A1: ExTRI2; PMID 27529686, 7599192
- ITGB4: ExTRI2; PMID 25945837, 27034160
- MANF: ExTRI2 (2 up, 0 down); PMID 30365109, 33037686
- FOXP3: ExTRI2, NTNU Curated (11 up, 1 down); PMID 24298014, 27347335, 36090981, 16517728, 25047684, 20187301, 32022254, 29910670 and 1 more
- AVP (arginine vasopressin): ExTRI2 (4 up, 0 down); PMID 16543367, 20850504, 10585887
- DICER1: ExTRI2; PMID 26849145, 28555079
- TXN: ExTRI2, TRRUST, DoRothEA_A (2 up, 0 down); PMID 12414792, 26846911, 15728556
- ARG1: ExTRI2 (4 up, 1 down); PMID 28298526, 21810604, 24440670, 25296755
- GJA1: ExTRI2, TRRUST, NTNU Curated, DoRothEA_A (46 up, 4 down); PMID 10421804, 16978907, 24641259, 14644504, 28903063, 35966011, 19679555, 30080944 and 34 more
- HBB: ExTRI2 (6 up, 1 down); PMID 2116990, 9087432, 1570310, 8599974, 7937919, 8662960, 9545353, 18243120 and 1 more
- ADCYAP1: ExTRI2 (2 up, 0 down); PMID 19342443, 24018543
- HBG2: Pavlidis2021 (3 up, 0 down); PMID 19861239
- USP28: ExTRI2, GOA (2 up, 0 down); PMID 24623306, 35364627
- TRRAP: ExTRI2 (4 up, 0 down); PMID 16556763
- IL9: ExTRI2 (4 up, 1 down); PMID 8663174, 24216482, 28732646, 31451674
- IL11: ExTRI2, CytReg (26 up, 0 down); PMID 9488674, 15546613, 12929935, 23549086, 27872193, 34077894, 16172383, 15876735 and 10 more
- RCC1: ExTRI2; PMID 29789527
- MIR200C: ExTRI2; PMID 31243344
- NEAT1: ExTRI2; PMID 36171622
- RRM2: ExTRI2 (2 up, 0 down); PMID 28327155
- PGF (placental growth factor): ExTRI2 (4 up, 0 down); PMID 30310263, 20351105
- REG3A: ExTRI2, NTNU Curated (3 up, 0 down); PMID 16522740
- PROM1: ExTRI2; PMID 33350399, 24793792
- CRP: ExTRI2; PMID 23182717, 18292576
- PPP1R15A: ExTRI2, NTNU Curated (3 up, 0 down); PMID 15225883, 25204313, 26041779
- E2F2: ExTRI2; PMID 17637753
- HSPA6: ExTRI2; PMID 25073946, 34352368
- CHKA: ExTRI2 (2 up, 0 down); PMID 17728180
- SLC7A5: ExTRI2; PMID 24038088
- SPHK1: ExTRI2, GEREDB, NTNU Curated (7 up, 1 down); PMID 19074142, 24342046, 23127801
- MIR23A: ExTRI2; PMID 23929433
- PEA15: ExTRI2, NTNU Curated (2 up, 0 down); PMID 23105093
- ERN1: ExTRI2; PMID 24853417
- ADM: ExTRI2; PMID 19616043
- FSTL1 (follistatin like 1): ExTRI2; PMID 28495857
- KRT14: ExTRI2, TFactS (6 up, 0 down); PMID 23528216, 9495317, 9652737, 9254887, 10449779, 12036911
- RAB18: ExTRI2; PMID 23471881
- EBI3: ExTRI2; PMID 36916737, 30117603
- SMURF1: ExTRI2, NTNU Curated (8 up, 0 down); PMID 24631292, 23042144
- RAD51: ExTRI2; PMID 24793792
- CCL17: ExTRI2 (2 up, 0 down); PMID 32038772, 18604255
- SLC6A6: ExTRI2, GEREDB, NTNU Curated (3 up, 1 down); PMID 20804603, 12908596, 31468430
- EGR2: ExTRI2 (4 up, 0 down); PMID 33011290, 25548232, 18203138
- ACAN: ExTRI2; PMID 16697175
- ADARB1: ExTRI2; PMID 23139803
- EPCAM: ExTRI2; PMID 25205054
- DEFB1: ExTRI2 (2 up, 0 down); PMID 12956940
- ABCC1: ExTRI2; PMID 33097055, 15880572
- IRS1: ExTRI2 (2 up, 0 down); PMID 30679431, 16461930, 23478262
- HSD3B2 (hydroxy-delta-5-steroid dehydrogenase, 3 beta- and steroid delta-isomerase 2): ExTRI2, SIGNOR (3 up, 0 down); PMID 19022561
- IL3: ExTRI2, TRRUST, TFactS, CytReg (12 up, 2 down); PMID 7642615, 8454603, 8228815, 15329596, 8632000, 8662845, 8704203, 11067921
- TFF2: ExTRI2 (3 up, 2 down); PMID 19541923, 36989655
- XRCC6: ExTRI2; PMID 36001662
- ITGB1: ExTRI2, GEREDB (4 up, 0 down); PMID 17384273
- CLDN6: ExTRI2; PMID 36935496
- KISS1: ExTRI2 (2 up, 0 down); PMID 30277501
- SOX7: ExTRI2, TRRUST (2 up, 0 down); PMID 22171135, 34728626
- CR2: TFactS
- SERPINE1 (serpin family E member 1): ExTRI2, NTNU Curated, DoRothEA_A (77 up, 2 down); PMID 11223948, 11440364, 12905745, 14592829, 15069077, 16105028, 17890327, 19088796 and 49 more
- TLR9: ExTRI2, NTNU Curated (4 up, 1 down); PMID 15294971, 28724760, 16301648
- RELB: ExTRI2, TRRUST, NTNU Curated, DoRothEA_A (15 up, 0 down); PMID 15596805, 17446175, 17369819
- CYBB: ExTRI2; PMID 26116710
- ALOX15: ExTRI2; PMID 30103928
- NR4A1: ExTRI2, GEREDB, NTNU Curated (17 up, 4 down); PMID 19751824, 18163434, 10772826, 16264271, 20847229, 10567637, 7969116, 30415262 and 9 more
- CD177: ExTRI2; PMID 28559244
- GSTP1: ExTRI2, TRRUST, NTNU Curated (19 up, 1 down); PMID 8206948, 8702826, 11606500, 14555224, 11226521, 15533597, 8224147, 20681544 and 12 more
- CXCR3: ExTRI2; PMID 29910805
- MIRLET7G: ExTRI2 (2 up, 0 down); PMID 26489607
- RARA: ExTRI2, TRRUST (3 up, 3 down); PMID 9377582, 10915783, 11776129, 8940178, 26179713
- EIF4E (eukaryotic translation initiation factor 4E): ExTRI2 (2 up, 0 down); PMID 11311550
- EGR1: ExTRI2, GEREDB (12 up, 0 down); PMID 11956220, 18281687, 23632636, 28620810, 36498926, 35727266, 1562737, 18455449 and 7 more
- AMH: ExTRI2 (2 up, 0 down); PMID 21693691
- CHGA: ExTRI2, TFactS, DoRothEA_A (2 up, 3 down); PMID 7983049
- GLB1 (galactosidase beta 1): ExTRI2; PMID 8384305, 9730876
- RORA: ExTRI2 (2 up, 1 down); PMID 25003192, 33347955, 19726487
- PPARD: ExTRI2, HTRI, TRRUST, NTNU Curated, DoRothEA_A (8 up, 0 down); PMID 18625220, 15470497, 16166081, 14748722, 11751632
- ODF2: ExTRI2; PMID 23458833
- CD82 (CD82 molecule): ExTRI2, TRRUST, TFactS, GEREDB, DoRothEA_A (8 up, 0 down); PMID 15580298, 10107, 10913345, 12527206
- DUSP5: ExTRI2 (3 up, 0 down); PMID 26179713, 20554528
- FABP5: ExTRI2 (3 up, 0 down); PMID 28542209
- HCST: ExTRI2, NTNU Curated (4 up, 0 down); PMID 18097042
- SALL1: ExTRI2; PMID 37741137
- PES1: ExTRI2, NTNU Curated (2 up, 0 down); PMID 22860098, 34976188
- RB1: ExTRI2, NTNU Curated (3 up, 0 down); PMID 8476221, 18448277, 21726611
- KRT19: ExTRI2 (5 up, 0 down); PMID 7506253, 29363547, 32742454, 9346889
- PADI4: ExTRI2 (2 up, 0 down); PMID 17456793, 9004242
- ERCC4: ExTRI2 (2 up, 0 down); PMID 20976523, 17130154, 22609303
- CDS1 (CDP-diacylglycerol synthase 1): ExTRI2; PMID 30862571
- OCLN: ExTRI2 (2 up, 0 down); PMID 36904025, 34449209
- ACTA2: ExTRI2; PMID 33758354
- MMP26 (matrix metallopeptidase 26): ExTRI2, TFactS; PMID 10607, 12728020, 11931652, 15006646
- CERS5: ExTRI2; PMID 25451689
- VTI1B: ExTRI2; PMID 15371541
- ACE2 (angiotensin converting enzyme 2): ExTRI2 (6 up, 0 down); PMID 36898276, 22689746, 32463098, 36254583
- CP: ExTRI2, NTNU Curated (6 up, 0 down); PMID 14996741, 20211720, 20727382, 17032174
- SRXN1: ExTRI2 (5 up, 0 down); PMID 19057013, 20826812, 22634055, 18761713, 32949970
- PSAT1: ExTRI2; PMID 31394193
- CFI: ExTRI2, SIGNOR (2 up, 0 down); PMID 10630630
- POU5F1: ExTRI2 (3 up, 0 down); PMID 23687336, 34595178, 27341307, 24396595
- TH: ExTRI2, TFactS, GEREDB, NTNU Curated (36 up, 1 down); PMID 19912882, 9645965, 8769893, 11281649, 9210518, 12670703, 1383560, 1687822 and 45 more
- PRKDC: ExTRI2, NTNU Curated; PMID 24136149
- IFNB1: ExTRI2, TRRUST, CytReg, NTNU Curated, DoRothEA_A (27 up, 3 down); PMID 10848607, 20048166, 22083261, 20620129, 15955070, 20581830, 33670458, 16452304 and 26 more
- SLC2A1: ExTRI2 (6 up, 1 down); PMID 36476606, 34725462, 9407130, 14499865, 21262356
- FAM3B: ExTRI2; PMID 21664946
- CXCL16: ExTRI2, CytReg, GEREDB (7 up, 0 down); PMID 15890643
- SCD: ExTRI2; PMID 20109524
- ANKRD2: ExTRI2 (2 up, 0 down); PMID 20442316
- BMPR2: ExTRI2; PMID 34576190
- GCSH: ExTRI2, TFactS (3 up, 0 down); PMID 10350652
- CYP2C9: ExTRI2; PMID 24830941
- CHP1: ExTRI2 (3 up, 0 down); PMID 18309110
- CRYZ: ExTRI2 (9 up, 0 down); PMID 8572925, 18729042, 8290267, 15548947, 8261458
- LHB: ExTRI2, NTNU Curated (2 up, 0 down); PMID 10787426, 16627584, 11399484
- TRPV1: ExTRI2; PMID 30205521
- STYX: ExTRI2 (2 up, 0 down); PMID 35338113
- FOXO3: ExTRI2, IntAct; PMID 24298014, 24962339, 22978663
- CAT: ExTRI2 (19 up, 5 down); PMID 11986940, 19782680, 34360606, 11728812, 7626664, 12036993, 15261760, 12818361 and 12 more
- IL26: ExTRI2; PMID 29588546
- IVL: ExTRI2, TFactS, GEREDB, NTNU Curated, DoRothEA_A (31 up, 17 down); PMID 15586248, 15025563, 16374477, 17205062, 20006635, 22649503, 9424084, 9506439 and 27 more
- RETN: ExTRI2 (3 up, 0 down); PMID 22493735, 20360975, 19473519
- E2F1: ExTRI2 (3 up, 0 down); PMID 17637753, 17383120, 18445313, 25628919, 18448277
- VIP: ExTRI2, TFactS (5 up, 0 down); PMID 10964933, 11259431, 10464293, 9092493, 9642274
- EGLN3: ExTRI2; PMID 16098468
- CTSL: ExTRI2, TRRUST, DoRothEA_A (4 up, 1 down); PMID 9038212, 27901001, 19405119, 9873019
- AREG: ExTRI2, NTNU Curated (7 up, 0 down); PMID 22570239, 20308529, 26300003, 19158123, 36095121
- HSD17B2 (hydroxysteroid 17-beta dehydrogenase 2): ExTRI2 (3 up, 0 down); PMID 34114342
- JMJD6: ExTRI2 (2 up, 0 down); PMID 37070787, 29187213
- DUSP1: ExTRI2, NTNU Curated (12 up, 2 down); PMID 19585511, 20702711, 15569826, 37057290, 11466328, 18403484, 24797581, 15059639 and 5 more
- IL2RA (interleukin 2 receptor subunit alpha): ExTRI2, TFactS, GEREDB (7 up, 0 down); PMID 10450, 7889400, 11416131, 11927626, 15683850, 9135552, 12065418, 14660657
- MAF (MAF bZIP transcription factor): ExTRI2 (2 up, 0 down); PMID 14521912, 26719333, 24509877
- ACVR2B: ExTRI2; PMID 33763412
- MMP7: ExTRI2, TRRUST, TFactS, NTNU Curated, DoRothEA_A (51 up, 3 down); PMID 11158322, 19426720, 11774399, 12851697, 12958188, 1899216, 16494848, 18600430 and 28 more
- MMP9: ExTRI2, TRRUST, TFactS, NTNU Curated, DoRothEA_A (438 up, 39 down); PMID 15777790, 18809380, 21474819, 10935492, 11774399, 15708369, 11429784, 9136992 and 342 more
- YTHDC2: ExTRI2; PMID 24269672
- MAFB: ExTRI2; PMID 29670181, 31590136
- IL5: ExTRI2, TFactS, CytReg, GEREDB, NTNU Curated, DoRothEA_A (23 up, 2 down); PMID 10491186, 12452838, 17845581, 16373364, 17687519, 9234684, 15826950, 11579103 and 10 more
- CEBPB: ExTRI2, NTNU Curated (9 up, 0 down); PMID 12215258, 18367585, 10652293, 20200402, 12606757, 21069809
- LDLR: ExTRI2 (10 up, 0 down); PMID 12730303, 35053320, 31766415, 16982210, 17767919, 7683421, 33523181
- FTH1: ExTRI2; PMID 16007120, 30515697
- FMOD (fibromodulin): ExTRI2 (2 up, 0 down); PMID 31831391
- XDH: ExTRI2; PMID 34171392
- MIR150 (microRNA 150): ExTRI2; PMID 35891465
- SOD2: ExTRI2, TRRUST, TFactS (18 up, 3 down); PMID 15330761, 20926681, 12832416, 16157693, 15305022, 18779124, 18845242, 7476933 and 11 more
- MUC4: ExTRI2, NTNU Curated (3 up, 0 down); PMID 15461591, 27185392
- JUND: ExTRI2 (8 up, 3 down); PMID 18460027, 32144684, 18676681, 10523647, 17160480, 15314185, 14627710, 11032020 and 7 more
- CCND1: ExTRI2, HTRI, TRRUST, TFactS, NTNU Curated, DoRothEA_A (202 up, 11 down); PMID 14672732, 10500157, 16393119, 19435822, 20220142, 21474819, 17637753, 12794082 and 161 more
- IL21: ExTRI2, CytReg; PMID 22983707, 19617351
- TNFSF15: ExTRI2, IntAct, CytReg (4 up, 0 down); PMID 23642711
- ITGA5 (integrin subunit alpha 5): ExTRI2, TFactS, GEREDB (10 up, 2 down); PMID 17384273, 25600770, 21343398, 15825163, 26252813
- IL17RA: ExTRI2; PMID 32838607
- TNFRSF1B: ExTRI2, TRRUST (3 up, 1 down); PMID 9743209, 21809341, 26059963, 7476976
- DIO3 (iodothyronine deiodinase 3): ExTRI2, NTNU Curated (2 up, 0 down); PMID 12943987
- AHR: ExTRI2; PMID 29588546
- FABP4: ExTRI2, TFactS, GEREDB (6 up, 1 down); PMID 20145251, 24301787, 1982997, 9880671, 35410456
- MUC5AC: ExTRI2, NTNU Curated (32 up, 3 down); PMID 16773182, 19956440, 21131736, 34167450, 18972840, 26165014, 20619258, 25917032 and 13 more
- MMRN1: ExTRI2; PMID 15253728
- NCAM1: GEREDB, NTNU Curated (2 up, 0 down); PMID 12101231
- LOXL2: ExTRI2 (4 up, 0 down); PMID 29728125, 32686768
- PENK: ExTRI2, TRRUST, TFactS, GEREDB, DoRothEA_A (23 up, 0 down); PMID 7935470, 1491720, 7477937, 9502431, 9555062, 8007991, 12269402, 8738155 and 14 more
- CST1: ExTRI2; PMID 30368403, 34278468
- PPARGC1B: ExTRI2; PMID 20519122
- CXCL8: ExTRI2, HTRI, TRRUST, TFactS, CytReg, NTNU Curated, DoRothEA_A (399 up, 15 down); PMID 19132242, 16701870, 18684922, 11120852, 12218154, 12643600, 12716652, 14670967 and 298 more
- FSHR: NTNU Curated; PMID 12021044
- ACE: ExTRI2, NTNU Curated (2 up, 2 down); PMID 15448864, 12433834, 30529618
- SPTB: ExTRI2 (2 up, 0 down); PMID 1454801, 24704207
- LGALS13: ExTRI2 (2 up, 0 down); PMID 23836896
- KCNAB2: ExTRI2, GEREDB (2 up, 0 down); PMID 11571252
- AIF1: ExTRI2; PMID 33611829, 28932635
- MIR130B: ExTRI2; PMID 28748534
- HEY1: ExTRI2, TRRUST, TFactS, DoRothEA_A (4 up, 0 down); PMID 15314183, 12384550
- IGKV2D-26: ExTRI2 (5 up, 1 down); PMID 18775869, 21592318, 10838085, 26431475, 23727260
- GADD45B: ExTRI2; PMID 19361540, 21062976
- NUAK2: ExTRI2; PMID 30158528
- ESRRA: ExTRI2; PMID 18174157
- FAS: ExTRI2, TRRUST, NTNU Curated, DoRothEA_A (26 up, 5 down); PMID 10903433, 19670268, 11733515, 12963547, 10575005, 9881666, 35447282, 34440842 and 14 more
- NAB2: ExTRI2; PMID 18203138
- BMAL1: ExTRI2 (2 up, 0 down); PMID 34157911
- HMGB1: ExTRI2 (2 up, 2 down); PMID 21617575, 25548221, 24321097
- ITGB8 (integrin subunit beta 8): ExTRI2, TRRUST (2 up, 0 down); PMID 21878622, 20519498
- HTRA2: ExTRI2; PMID 34360606
- ASAH1: ExTRI2; PMID 24091326
- CD38: ExTRI2 (6 up, 0 down); PMID 17322278, 29576747, 25175907, 22556157, 27939939, 18441094, 18341691, 22773691 and 2 more
- SLFN12 (schlafen family member 12): ExTRI2 (2 up, 0 down); PMID 17434208
- ACHE: ExTRI2 (6 up, 0 down); PMID 18385943, 33038610, 16715131
- ROBO4: ExTRI2 (2 up, 0 down); PMID 26459591
- IL37: ExTRI2 (3 up, 0 down); PMID 32104716
- BCL6: ExTRI2 (3 up, 0 down); PMID 16702165, 19374191
- ZEB2: ExTRI2 (3 up, 0 down); PMID 25301070, 25762639, 30590588
- KLF5 (KLF transcription factor 5): ExTRI2; PMID 25753223
- TNFRSF10A: ExTRI2, TRRUST, DoRothEA_A (16 up, 0 down); PMID 12082627, 27576686, 32591447, 25770212, 23686163, 34233230, 33664875, 37192591
- ECEL1: ExTRI2, GEREDB (2 up, 0 down); PMID 18192274
- ATP2C1: ExTRI2 (2 up, 0 down); PMID 34239867
- LINC01287 (long independently transcribed non-coding RNA 1287): ExTRI2; PMID 30001751
